Simplified diagram of the 2-C-methyl-d-erythritol-4-phosphate (MEP) pathway for phytohormone abscisic acid (ABA) biosynthesis with components occurring in the Chloroplast and Cytosol
Below versus above Ground Plant Sources of Abscisic Acid (ABA) at the Heart of Tropical Forest Response to Warming. Israel de Jesus Sampaio Filho, et al. Int J Mol Sci. 2018 Jul;19(7):2023. PMC6073271, Figure 1

Simplified diagram of the 2-C-methyl-d-erythritol-4-phosphate (MEP) pathway for phytohormone abscisic acid (ABA) biosynthesis with components occurring in the Chloroplast and Cytosol. ABA is derived from C40 epoxycarotenoid precursors through an oxidative cleavage reaction in chloroplasts. The C15 intermediate xanthoxin is converted to ABA by a two-step reaction via ABA-aldehyde in the cytosol. The green intermediates (CO2 and glyceraldehyde-3-phosphate, G3P) represent the substrate and product of photosynthesis in the Calvin Cycle) with blue photorespiratory intermediates (glycolate and glycerate).

Text mining of the figure suggests these Homo sapiens genes: C3, C5, KLHL27
